EC 3.7.1.14: 2-hydroxy-6-oxonona-2,4-dienedioate hydrolase (BRENDA)
Reaction: (2Z,4E)-2-hydroxy-6-oxonona-2,4-diene-1,9-dioate + H2O = (2Z)-2-hydroxypenta-2,4-dienoate + succinate
Class: Hydrolases > Acting on carbon-carbon bonds > In ketonic substances
Synonyms: 2-hydroxy-6-keto-nona-1,9-dioic acid 5,6-hydrolase, 2-hydroxy-6-ketonona-1,9-dioic acid 5,6-hydrolase, 2-hydroxy-6-ketonona-2,4-diene-1,9-dioic acid 5,6-hydrolase, 2-hydroxy-6-ketonona-2,4-dienedioate hydrolase, MCP hydrolase, meta-cleavage product hydrolase, MhpC
BRENDA pathways: 3-phenylpropionate degradation
MetaCyc pathways: 3-phenylpropanoate and 3-(3-hydroxyphenyl)propanoate degradation to 2-hydroxypentadienoate; cinnamate and 3-hydroxycinnamate degradation to 2-hydroxypentadienoate
KEGG pathways: Microbial metabolism in diverse environments; Phenylalanine metabolism

Protein in Escherichia coli: studied in [Burlingame 1983, Burlingame 1986, Li 2006a]; hcaC (P0ABW0) [Diaz 1998]; mhpC (P77044) [Li 2006b, Ferrandez 1997, Li 2005, Dunn 2005, Siirola 2013]
Reaction and mechanism in Escherichia coli: (2Z,4E)-2-hydroxy-6-oxonona-2,4-diene-1,9-dioate + H2O = (2Z)-2-hydroxypenta-2,4-dienoate + succinate (a catalytic mechanism is proposed involving stabilisation of reactive intermediates and activation of a nucleophilic water molecule by Ser110) [Li 2005]; (2Z,4E,7E)-2-hydroxy-6-oxonona-2,4,7-triene-1,9-dioate + H2O = (2Z)-2-hydroxypenta-2,4-dienoate + fumarate (a catalytic mechanism is proposed involving stabilisation of reactive intermediates and activation of a nucleophilic water molecule by Ser110) [Li 2005]; (2Z,4E)-2-hydroxy-6-oxonona-2,4-diene-1,9-dioate + H2O = (2Z)-2-hydroxypenta-2,4-dienoate + succinate (although MCP hydrolases have a catalytic serine in the active site, the mechanism proceeds via a geminal diol, rather than an acyl-enzyme intermediate, reaction mechanism of the hydrolysis reaction, overview. MCP hydrolases accept alternative nucleophiles in addition to water, and accepts hydroxylamine in the C-C cleavage reaction. MhpC has a typical serine-hydrolase catalytic triad (Ser107, Asp228 and His256), but mechanistic studies indicate that the serine in the active site does not act as a nucleophile in the hydrolysis, but rather the reaction proceeds via general base catalysis.The serine in the active site might stabilise the oxyanion intermediate by hydrogen bonding) [Siirola 2013]
Natural substrates and products in Escherichia coli: (2E,4Z)-2-hydroxy-6-oxonona-2,4-dienedioate + H2O -> (2E)-2-hydroxypenta-2,4-dienoate + succinate (the enzyme is involved in 3-phenylpropanoate catabolism) [Burlingame 1983, Burlingame 1986, Diaz 1998, Li 2006b, Li 2005, Dunn 2005]; (2E,4Z)-2-hydroxy-6-oxonona-2,4-dienedioate + H2O -> (2E)-2-hydroxypenta-2,4-dienoate + succinate (the enzyme is involved catabolism of 3-(3-hydroxyphenyl)propionate) [Ferrandez 1997]; (2Z,4E)-2-hydroxy-6-oxonona-2,4-diene-1,9-dioate + H2O <=> (2Z)-2-hydroxypenta-2,4-dienoate + succinate (the enzyme also catalyses the reverse reaction of C-C hydrolysis, namely C-C bond formation) [Siirola 2013]; MCP hydrolases catalyse the C-C bond cleavage of compounds with a common structure, 2-hydroxy-6-oxohexa-2,4-dienoate with different substituents at the C-6 carbon [Siirola 2013]
Substrates and products in Escherichia coli: (2E,4Z)-2-hydroxy-6-oxonona-2,4-dienedioate + H2O -> (2E)-2-hydroxypenta-2,4-dienoate + succinate [Burlingame 1983, Burlingame 1986, Li 2006b, Ferrandez 1997, Li 2005]; 2-hydroxy-6-keto-6-phenylhexa-2,4-dienoic acid + H2O -> ? (MhpC mutant is able to accept the 2-hydroxy-6-keto-6-phenylhexa-2,4-dienoic acid, on a shorter time scale) [Li 2006a]; the enzyme is able to catalyse carbon-carbon bond formation. In addition to its natural substrate 2-hydroxy-6-oxonona-1,9-dienedioic acid, enzyme MhpC also hydrolyses various analogues and also the hydrolysis of ester bonds of monoethyl adipate and 4-nitrophenyl valerate. The H114A mutant of the enzyme also hydrolyses 2-hydroxy-6-oxo-6-phenylhexa-2,4-dienoic acid, HOPDA, a substrate of enzyme BphD, EC 3.7.1.8. Incubation of monomethyl succinate and ethyl 2-hydroxypentadienoate with the wild-type freeze-dried MhpC in hexane result in C-C bond formation product [Siirola 2013]
Inhibitors (-) in Escherichia coli: 2,6-diketo-nona-1,9-dioic acid [Dunn 2005]
KM in Escherichia coli: 0.0238 mM for 2-hydroxy-6-keto-6-phenylhexa-2,4-dienoic acid (pH 8.0, 25°C) [Li 2006a]; 0.004 mM for (2E,4Z)-2-hydroxy-6-oxonona-2,4-dienedioate (pH 8.0, 25°C, mutant enzyme N109A) [Li 2006b]; 0.004 mM for (2E,4Z)-2-hydroxy-6-oxonona-2,4-dienedioate (pH 8.0, 25°C, mutant enzyme N109H) [Li 2006b]; 0.0042 mM for (2E,4Z)-2-hydroxy-6-oxonona-2,4-dienedioate (pH 8.0, 25°C, mutant enzyme C261A) [Li 2006b]; 0.0068 mM for (2E,4Z)-2-hydroxy-6-oxonona-2,4-dienedioate (pH 8.0, 25°, wild-type enzyme) [Li 2006b]; 0.01 mM for (2E,4Z)-2-hydroxy-6-oxonona-2,4-dienedioate (pH 8.0, 25°C, mutant enzyme F173D) [Li 2006b]; 0.038 mM for (2E,4Z)-2-hydroxy-6-oxonona-2,4-dienedioate (pH 8.0, 25°C, mutant enzyme R188K) [Li 2006b]; 0.058 mM for (2E,4Z)-2-hydroxy-6-oxonona-2,4-dienedioate (pH 8.0, 25°C, mutant enzyme F173G) [Li 2006b]; 0.077 mM for (2E,4Z)-2-hydroxy-6-oxonona-2,4-dienedioate (pH 8.0, 25°C, mutant enzyme R188Q) [Li 2006b]; 0.125 mM for (2E,4Z)-2-hydroxy-6-oxonona-2,4-dienedioate (pH 8.0, 25°C, mutant enzyme W264G) [Li 2006b]; 0.0012 mM for (2E,4Z)-2-hydroxy-6-oxonona-2,4-dienedioate (pH 8.0, 25°C, mutant enzyme S40A) [Li 2005]; 0.0025 mM for (2E,4Z)-2-hydroxy-6-oxonona-2,4-dienedioate (pH 8.0, 25°C, mutant enzyme H114A) [Li 2005]; 0.0055 mM for (2E,4Z)-2-hydroxy-6-oxonona-2,4-dienedioate (pH 8.0, 25°C, mutant enzyme H263A) [Li 2005]; 0.0068 mM for (2E,4Z)-2-hydroxy-6-oxonona-2,4-dienedioate (pH 8.0, 25°C, wild-type enzyme) [Li 2005]; 0.0175 mM for (2E,4Z)-2-hydroxy-6-oxonona-2,4-dienedioate (pH 8.0, 25°C, mutant enzyme S110G) [Li 2005]; 0.0185 mM for (2E,4Z)-2-hydroxy-6-oxonona-2,4-dienedioate (pH 8.0, 25°C, mutant enzyme S110A) [Li 2005]
kcat in Escherichia coli: 0.036 s-1 for 2-hydroxy-6-keto-6-phenylhexa-2,4-dienoic acid (pH 8.0, 25°C) [Li 2006a]; 0.08 s-1 for (2E,4Z)-2-hydroxy-6-oxonona-2,4-dienedioate (pH 8.0, 25°C, mutant enzyme N109H) [Li 2006b]; 0.1 s-1 for (2E,4Z)-2-hydroxy-6-oxonona-2,4-dienedioate (pH 8.0, 25°C, mutant enzyme R188Q) [Li 2006b]; 0.13 s-1 for (2E,4Z)-2-hydroxy-6-oxonona-2,4-dienedioate (pH 8.0, 25°C, mutant enzyme N109A) [Li 2006b]; 0.26 s-1 for (2E,4Z)-2-hydroxy-6-oxonona-2,4-dienedioate (pH 8.0, 25°C, mutant enzyme F173D) [Li 2006b]; 0.74 s-1 for (2E,4Z)-2-hydroxy-6-oxonona-2,4-dienedioate (pH 8.0, 25°C, mutant enzyme R188K) [Li 2006b]; 2-8 s-1 for (2E,4Z)-2-hydroxy-6-oxonona-2,4-dienedioate (pH 8.0, 25°, wild-type enzyme) [Li 2006b]; 2.7 s-1 for (2E,4Z)-2-hydroxy-6-oxonona-2,4-dienedioate (pH 8.0, 25°C, mutant enzyme W264G) [Li 2006b]; 7.5 s-1 for (2E,4Z)-2-hydroxy-6-oxonona-2,4-dienedioate (pH 8.0, 25°C, mutant enzyme F173G) [Li 2006b]; 12 s-1 for (2E,4Z)-2-hydroxy-6-oxonona-2,4-dienedioate (pH 8.0, 25°C, mutant enzyme C261A) [Li 2006b]; 0.001 s-1 for (2E,4Z)-2-hydroxy-6-oxonona-2,4-dienedioate (pH 8.0, 25°C, mutant enzyme S110G) [Li 2005]; 0.0029 s-1 for (2E,4Z)-2-hydroxy-6-oxonona-2,4-dienedioate (pH 8.0, 25°C, mutant enzyme H263A) [Li 2005]; 0.0054 s-1 for (2E,4Z)-2-hydroxy-6-oxonona-2,4-dienedioate (pH 8.0, 25°C, mutant enzyme S110A) [Li 2005]; 0.016 s-1 for (2E,4Z)-2-hydroxy-6-oxonona-2,4-dienedioate (pH 8.0, 25°C, mutant enzyme D235A, approximate value from activity of the cell extract) [Li 2005]; 2-8 s-1 for (2E,4Z)-2-hydroxy-6-oxonona-2,4-dienedioate (pH 8.0, 25°C, wild-type enzyme) [Li 2005]; 2.9 s-1 for (2E,4Z)-2-hydroxy-6-oxonona-2,4-dienedioate (pH 8.0, 25°C, mutant enzyme S40A) [Li 2005]; 4.5 s-1 for (2E,4Z)-2-hydroxy-6-oxonona-2,4-dienedioate (pH 8.0, 25°C, mutant enzyme H114A) [Li 2005]
kcat/KM in Escherichia coli: 1.51 mM-1 s-1 for 2-hydroxy-6-keto-6-phenylhexa-2,4-dienoic acid (pH 8.0, 25°C) [Li 2006a]; 1.4 mM-1 s-1 for (2E,4Z)-2-hydroxy-6-oxonona-2,4-dienedioate (pH 8.0, 25°C, mutant enzyme R188Q) [Li 2006b]; 19 mM-1 s-1 for (2E,4Z)-2-hydroxy-6-oxonona-2,4-dienedioate (pH 8.0, 25°C, mutant enzyme N109H) [Li 2006b]; 19 mM-1 s-1 for (2E,4Z)-2-hydroxy-6-oxonona-2,4-dienedioate (pH 8.0, 25°C, mutant enzyme R188K) [Li 2006b]; 21 mM-1 s-1 for (2E,4Z)-2-hydroxy-6-oxonona-2,4-dienedioate (pH 8.0, 25°C, mutant enzyme W264G) [Li 2006b]; 26 mM-1 s-1 for (2E,4Z)-2-hydroxy-6-oxonona-2,4-dienedioate (pH 8.0, 25°C, mutant enzyme F173D) [Li 2006b]; 33 mM-1 s-1 for (2E,4Z)-2-hydroxy-6-oxonona-2,4-dienedioate (pH 8.0, 25°C, mutant enzyme N109A) [Li 2006b]; 130 mM-1 s-1 for (2E,4Z)-2-hydroxy-6-oxonona-2,4-dienedioate (pH 8.0, 25°C, mutant enzyme F173G) [Li 2006b]; 2900 mM-1 s-1 for (2E,4Z)-2-hydroxy-6-oxonona-2,4-dienedioate (pH 8.0, 25°C, mutant enzyme C261A) [Li 2006b]; 4118 mM-1 s-1 for (2E,4Z)-2-hydroxy-6-oxonona-2,4-dienedioate (pH 8.0, 25°, wild-type enzyme) [Li 2006b]; 0.057 mM-1 s-1 for (2E,4Z)-2-hydroxy-6-oxonona-2,4-dienedioate (pH 8.0, 25°C, mutant enzyme S110G) [Li 2005]; 0.29 mM-1 s-1 for (2E,4Z)-2-hydroxy-6-oxonona-2,4-dienedioate (pH 8.0, 25°C, mutant enzyme S110A) [Li 2005]; 5.27 mM-1 s-1 for (2E,4Z)-2-hydroxy-6-oxonona-2,4-dienedioate (pH 8.0, 25°C, mutant enzyme H263A) [Li 2005]; 242 mM-1 s-1 for (2E,4Z)-2-hydroxy-6-oxonona-2,4-dienedioate (pH 8.0, 25°C, mutant enzyme S40A) [Li 2005]; 412 mM-1 s-1 for (2E,4Z)-2-hydroxy-6-oxonona-2,4-dienedioate (pH 8.0, 25°C, wild-type enzyme) [Li 2005]; 1800 mM-1 s-1 for (2E,4Z)-2-hydroxy-6-oxonona-2,4-dienedioate (pH 8.0, 25°C, mutant enzyme H114A) [Li 2005]
Function in Escherichia coli: physiological function (the enzyme is involved in 3-phenylpropanoate catabolism) [Diaz 1998, Li 2006b, Li 2005, Dunn 2005]; physiological function (the enzyme is involved catabolism of 3-(3-hydroxyphenyl)propionate) [Ferrandez 1997]; evolution (the enzyme belongs to the alpha/beta-hydrolase superfamily) [Siirola 2013]; physiological function (the enzyme catalyse the hydrolysis of vinylogous 1,5-diketone meta-cleavage products generated during the biodegradation of various aromatic compounds) [Siirola 2013]
Expression in Escherichia coli: up-regulated (3-(3-hydroxyphenyl)propionic acid, 3-(2-hydroxyphenyl)propionic acid, 3-(2,3-dihydroxyphenyl)propionic acid or hydrocinnamic acid or cis-3-(3-carboxyethyl)-3,5-cyclohexadiene-1,2-diol are poor inducers) [Burlingame 1986]
Variants in Escherichia coli: H114A (MhpC mutant is able to accept the 2-hydroxy-6-keto-6-phenylhexa-2,4-dienoic acid, on a shorter time scale) [Li 2006a]; C261A (1.4fold decrease in kcat/Km for (2E,4Z)-2-hydroxy-6-oxonona-2,4-dienedioate) [Li 2006b]; F173D (158fold decrease in kcat/Km for (2E,4Z)-2-hydroxy-6-oxonona-2,4-dienedioate) [Li 2006b]; F173G (32fold decrease in kcat/Km for (2E,4Z)-2-hydroxy-6-oxonona-2,4-dienedioate) [Li 2006b]; N109A (125fold decrease in kcat/Km for (2E,4Z)-2-hydroxy-6-oxonona-2,4-dienedioate) [Li 2006b]; N109H (217fold decrease in kcat/Km for (2E,4Z)-2-hydroxy-6-oxonona-2,4-dienedioate) [Li 2006b]; R188K (217fold decrease in kcat/Km for (2E,4Z)-2-hydroxy-6-oxonona-2,4-dienedioate) [Li 2006b]; R188Q (2941fold decrease in kcat/Km for (2E,4Z)-2-hydroxy-6-oxonona-2,4-dienedioate) [Li 2006b]; W264G (196fold decrease in kcat/Km for (2E,4Z)-2-hydroxy-6-oxonona-2,4-dienedioate) [Li 2006b]; H114A (shows twofold-reduced catalytic efficiency, ruling out a catalytic role, but shows a fivefold-reduced KM for the natural substrate, and an ability to process an aryl-containing substrate, implying a role for His114 in positioning of the substrate) [Li 2005]; H263A (mutant exhibits very slow ketonisation and C-C cleavage) [Li 2005]; S110A (exhibits fast ketonisation, an intermediate phase, and slow C-C cleavage) [Li 2005]; S110G (exhibits fast ketonisation, an intermediate phase, and slow C-C cleavage) [Li 2005]; S40A (shows twofold reduced catalytic efficiency, but shows a very fast interconversion of dienol to dienolate forms of the substrate) [Li 2005]
Subunits in Escherichia coli: x * 31937, calculated from sequence [Ferrandez 1997]; homodimer (2 * 31000) [Dunn 2005]
Molecular weight in Escherichia coli: 31937 Da (x * 31937, calculated from sequence) [Ferrandez 1997]; 31000 Da (2 * 31000) [Dunn 2005]; 62000 Da (gel filtration) [Dunn 2005]
pH optimum in Escherichia coli: 8 (assay at) [Li 2006a, Li 2006b, Li 2005]
Temperature optimum in Escherichia coli: 25 °C (assay at) [Li 2006a, Li 2006b, Li 2005]
Crystal structure in Escherichia coli: hanging drop vapor diffusion method, the X-ray structure of a succinate-H263A MhpC complex shows concerted movements in the positions of both Phe173 and Trp264 that line the approach to Arg188 [Li 2006b]; hanging-drop vapour-diffusion method. The 2.1 A resolution X-ray structure of the native enzyme determined from orthorhombic crystals confirms that it is a member of the alpha/beta hydrolase fold family, comprising eight beta-strands interconnected by loops and helices. The 2.8 A resolution structure of the enzyme cocrystallized with the non-hydrolysable substrate analogue 2,6-diketo-nona-1,9-dioic acid confirms the location of the active site in a buried channel including Ser110, His263 and Asp235, postulated contributors to a serine protease-like catalytic triad in homologous enzymes [Dunn 2005]; enzyme structure determination and analysis, PDB ID 1U2E [Siirola 2013]
Cloning in Escherichia coli: expression of an engineered 3-(3-hydroxyphenyl)propionate catabolic cassette is analyzed in different gram-negative bacteria [Ferrandez 1997]; expression in Escherichia coli [Dunn 2005]
Names used in Escherichia coli: MhpC [Burlingame 1986, Li 2006a, Li 2006b, Ferrandez 1997, Li 2005, Dunn 2005, Siirola 2013]; 2-hydroxy-6-ketonona-2,4-diene-1,9-dioic acid 5,6-hydrolase [Li 2006b, Dunn 2005]; 2-hydroxy-6-ketonona-2,4-dienedioate hydrolase [Ferrandez 1997]; 2-hydroxy-6-keto-nona-1,9-dioic acid 5,6-hydrolase [Li 2005]; 2-hydroxy-6-ketonona-1,9-dioic acid 5,6-hydrolase [Siirola 2013]; MCP hydrolase [Siirola 2013]; meta-cleavage product hydrolase [Siirola 2013]

Natural substrates and products in Escherichia coli KK334: (2E,4Z)-2-hydroxy-6-oxonona-2,4-dienedioate + H2O -> (2E)-2-hydroxypenta-2,4-dienoate + succinate (the enzyme is involved in 3-phenylpropanoate catabolism) [Burlingame 1983]
Substrates and products in Escherichia coli KK334: (2E,4Z)-2-hydroxy-6-oxonona-2,4-dienedioate + H2O -> (2E)-2-hydroxypenta-2,4-dienoate + succinate [Burlingame 1983]

References:
[Burlingame 1983] Burlingame, R.; Chapmen, P.J. Catabolism of phenylpropionic acid and its 3-hydroxy-derivative by Escherichia coli (1983), J. Bacteriol., 155, 113-121.
[Burlingame 1986] Burlingame, R.P.; Wyman, L.; Chapman, P.J. Isolation and characterization of Escherichia coli mutants defective for phenylpropionate degradation (1986), J. Bacteriol., 168, 55-64.
[Diaz 1998] Diaz, E.; Ferrandez, A.; Garcia, J.L. Characterization of the hca cluster encoding the dioxygenolytic pathway for initial catabolism of 3-phenylpropionic acid in Escherichia coli K-12 (1998), J. Bacteriol., 180, 2915-2923.
[Li 2006a] Li, J.J.; Li, C.; Blindauer, C.A.; Bugg, T.D. Evidence for a gem-diol reaction intermediate in bacterial C-C hydrolase enzymes BphD and MhpC from 13C NMR spectroscopy (2006), Biochemistry, 45, 12461-12469.
[Li 2006b] Li, C.; Li, J.J.; Montgomery, M.G.; Wood, S.P.; Bugg, T.D. Catalytic role for arginine 188 in the C-C hydrolase catalytic mechanism for Escherichia coli MhpC and Burkholderia xenovorans LB400 BphD (2006), Biochemistry, 45, 12470-12479.
[Ferrandez 1997] Ferrandez, A.; Garcia, J.L.; Diaz, E. Genetic characterization and expression in heterologous hosts of the 3-(3-hydroxyphenyl)propionate catabolic pathway of Escherichia coli K-12 (1997), J. Bacteriol., 179, 2573-2581.
[Li 2005] Li, C.; Montgomery, M.G.; Mohammed, F.; Li, J.J.; Wood, S.P.; Bugg, T.D. Catalytic mechanism of C-C hydrolase MhpC from Escherichia coli: kinetic analysis of His263 and Ser110 site-directed mutants (2005), J. Mol. Biol., 346, 241-251.
[Dunn 2005] Dunn, G.; Montgomery, M.G.; Mohammed, F., Coker, A.; Cooper, J.B.; Robertson, T.; Garcia, J.L.; Bugg, T.D.; Wood, S.P. The structure of the C-C bond hydrolase MhpC provides insights into its catalytic mechanism (2005), J. Mol. Biol., 346, 253-265.
[Siirola 2013] Siirola, E.; Frank, A.; Grogan, G.; Kroutil, W. C-C hydrolases for biocatalysis (2013), Adv. Synth. Catal., 355, 1677-1691.